Reaction: (+)-gallocatechin + 2 NADP(+) = Ephdine + 3 H(+) + 2 NADPH
Mass and charge balanced.
Compounds:
- (+)-gallocatechin (MNXM114386; chebi:31018), C15H14O7, charge 0, SMILES OC1=CC2=C(C[C@H](O)[C@@H](C3=CC(O)=C(O)C(O)=C3)O2)C(O)=C1
- NADP(+) (MNXM5; chebi:58349), C21H25N7O17P3, charge -3, SMILES NC(=O)C1=CC=C[N+]([C@@H]2O[C@H](COP(=O)([O-])OP(=O)([O-])OC[C@H]3O[C@@H](N4C=NC5=C4N=CN=C5N)[C@H](OP(=O)([O-])[O-])[C@@H]3O)[C@@H](O)[C@H]2O)=C1
- Ephdine (MNXM1369089; seedM:cpd03505), C15H9O7, charge -1, SMILES O=C1C=C([O-])C=C2OC(C3=CC(O)=C(O)C(O)=C3)C(=O)C=C12
- H(+) (MNXM1; mnx:PROTON), H, charge 1, SMILES [H+]
- NADPH (MNXM738702; chebi:57783), C21H26N7O17P3, charge -4, SMILES NC(=O)C1=CN([C@@H]2O[C@H](COP(=O)([O-])OP(=O)([O-])OC[C@H]3O[C@@H](N4C=NC5=C4N=CN=C5N)[C@H](OP(=O)([O-])[O-])[C@@H]3O)[C@@H](O)[C@H]2O)C=CC1

The same reaction in each source database:
- ModelSEED: 2 NADP + (+)-Gallocatechin = 2 NADPH + 3 H+ + Ephdine

Names: anthocyanidin reductase; 1.3.1.77-RXN.c.metaexp.CPD-10358_CPD-7090_NADP_NADPH; AtANR; MtANR; flavan-3-ol:NAD(P)+ oxidoreductase; anthocyanidin reductase [(2R,3R)-flavan-3-ol-forming]
EC numbers: 1.3.1.77 (anthocyanidin reductase [(2R,3R)-flavan-3-ol-forming])
Source identifiers: ModelSEED rxn35642
MetaNetX MNXR181011
